Causal activity model. Organism: Mus musculus.

1. activity of Gse1 [PMID 37019373]
   is causally upstream of or within in utero embryonic development [PMID 37019373]
2. activity of Gse1 [PMID 37019373]
   is causally upstream of or within placenta development [PMID 37019373]
3. activity of Gse1 [PMID 37019373]
   is causally upstream of or within step 4 (gene expression) [PMID 37019373]
4. gene expression
   occurs in: trophoblast giant cell [PMID 37019373]

Gene products: Gse1

Model: Gse1 mouse PMID:37019373